Reaction: (R)-glycerate + 2 reduced methyl viologen = 2 paraquat dichloride + glyceraldehyde + H2O
Not balanced or not checked.

The same reaction in each source database:
- SABIO-RK: H2O + Glyceraldehyde + 2 Methyl viologen = 2 H+ + Glycerate + 2 Reduced methyl viologen

Names: aldehyde ferredoxin oxidoreductase
EC numbers: 1.2.7.5 (aldehyde ferredoxin oxidoreductase)
Source identifiers: SABIO-RK 12016
MetaNetX MNXR131008
